Pathway figure: Controversies around epithelial–mesenchymal plasticity in cancer metastasis
Paper: Controversies around epithelial–mesenchymal plasticity in cancer metastasis. Elizabeth D. Williams, et al. Nat Rev Cancer. ;19(12):716-732. PMC7055151, F1
Possible Mus musculus genes, matched automatically to the figure's text: Egf, Hgf, Braf

Caption: Many categories of factors are known to induce epithelial-mesenchymal transition (EMT), the inhibition or removal of which might promote the reverse process of mesenchymal-epithelial transition (MET). Microenvironmental cells (for example, tumour-associated macrophages, hypoxic adipocytes and other inflammatory cells) produce EMT-promoting factors such as transforming growth factor-β (TGFβ), epidermal growth factor (EGF), fibroblast growth factors (FGFs), hepatocyte growth factor (HGF), tumour necrosis factor, IL-6 (REF.) and leptin,. Through activation of the nuclear factor-κB (NF-κB) pathway, these cells invoke crosstalk with EMT-activating transcription factors,. Alterations of the metabolic microenvironment induced by rapid primary tumour growth might also induce EMT–, and hypoxia, through the action of hypoxia-inducible factor 1α (HIF1α), can directly drive the expression of EMT-activating transcription factors in various tumour types,,. Matrix stiffness has also been shown to stimulate EMT,,. Therapeutic agents have primarily been shown to promote EMT in association with drug resistance–,,,–, although some are associated with MET, and these cause significant improvements in disease-free survival and overall survival. Developmental pathways, which might be activated by genomic and/or epigenomic regulators, have also been implicated in epithelial-mesenchymal plasticity (EMP),. ECM, extracellular matrix.
